Reaction: [Gamma-glutamyl-L-cysteine]-S-conjugate + glycine = an S-substituted glutathione + H2O
Not balanced or not checked.
Compounds:
- [Gamma-glutamyl-L-cysteine]-S-conjugate (MNXM1562503; keggC:C22460), C8H13N2O5S*, charge 0, SMILES [*]SC[C@H](NC(=O)CC[C@H](N)C(=O)O)C(=O)O
- glycine (MNXM29; chebi:57305), C2H5NO2, charge 0, SMILES [NH3+]CC(=O)[O-]
- an S-substituted glutathione (MNXM734335; chebi:90779), C10H15N3O6S*, charge -1, SMILES [*]SC[C@H](NC(=O)CC[C@H]([NH3+])C(=O)[O-])C(=O)NCC(=O)[O-]
- H2O (WATER; mnx:WATER), H2O, charge 0, SMILES [H]O[H]

The same reaction in each source database:
- KEGG: R-S-Glutathione + H2O <=> [Gamma-glutamyl-L-cysteine]-S-conjugate + Glycine

Names: glutathione-S-conjugate glycine hydrolase
EC numbers: 3.4.17.25 (glutathione-S-conjugate glycine hydrolase)
Source identifiers: KEGG R12941
MetaNetX MNXR199084
